Reaction catalysed:
- D-maltose(out) + ATP + H2O = D-maltose(in) + ADP + phosphate + H(+)
Rhea reactions: D-maltose(out) + ATP + H2O = D-maltose(in) + ADP + phosphate + H(+) (RHEA:22132)

Swiss-Prot proteins (32 in 27 organisms):
- Aliivibrio fischeri (strain ATCC 700601 / ES114) (Vibrio fischeri): malK (Q5DZC6)
- Escherichia coli (strain K12): malK (P68187), ycjV (P77481)
- Escherichia coli (strain UTI89 / UPEC): malK (Q1R3Q1), ycjV (Q1RC47)
- Escherichia coli O157:H7: malK (P68188), ycjV (Q8X8K4)
- Escherichia coli O6:H1 (strain CFT073 / ATCC 700928 / UPEC): malK (Q8FB37), ycjV (Q8FHR3)
- Escherichia coli O6:K15:H31 (strain 536 / UPEC): malK (Q0TA26), ycjV (Q0TI47)
- Klebsiella aerogenes (Enterobacter aerogenes): malK (P18813)
- Mannheimia succiniciproducens (strain KCTC 0769BP / MBEL55E): malK (Q65QT6)
- Photobacterium profundum (strain SS9): malK (Q6LK87)
- Photorhabdus laumondii subsp. laumondii (strain DSM 15139 / CIP 105565 / TT01) (Photorhabdus luminescens subsp. laumondii): malK (Q7N986)
- Photorhabdus luminescens (Xenorhabdus luminescens): malK (P41124)
- Salmonella choleraesuis (strain SC-B67): malK (Q57GZ7)
- Salmonella paratyphi A (strain ATCC 9150 / SARB42): malK (Q5PKZ8)
- Salmonella typhi: malK (Q8Z1U0)
- Salmonella typhimurium (strain LT2 / SGSC1412 / ATCC 700720): malK (P19566)
- Shigella flexneri: malK (Q7UBD0)
- Shigella flexneri serotype 5b (strain 8401): malK (Q0SXQ1)
- Shigella sonnei (strain Ss046): malK (Q3YUV0)
- Thermococcus litoralis (strain ATCC 51850 / DSM 5473 / JCM 8560 / NS-C): malK (Q9YGA6)
- Vibrio cholerae serotype O1 (strain ATCC 39315 / El Tor Inaba N16961): malK (Q9KL04)
- Vibrio parahaemolyticus serotype O3:K6 (strain RIMD 2210633): malK (Q87GB5)
- Vibrio vulnificus (strain CMCP6): malK (Q8D3V0)
- Vibrio vulnificus (strain YJ016): malK (Q7MFC4)
- Yersinia pestis: malK (Q8ZAS8)
- Yersinia pestis bv. Antiqua (strain Antiqua): malK (Q1CC21)
- Yersinia pestis bv. Antiqua (strain Nepal516): malK (Q1CNR8)
- Yersinia pseudotuberculosis serotype I (strain IP32953): malK (Q664X5)

This is EC 7.5.2.1, ABC-type maltose transporter.
Other names: maltose-transporting ATPase
Class: Translocases (EC 7.-.-.-) > Catalysing the translocation carbohydrates and their derivatives (EC 7.5.-.-) > Linked to the hydrolysis of a nucleoside triphosphate (EC 7.5.2.-)
Comments:
- An ATP-binding cassette (ABC) type transporter, characterized by the presence of two similar ATP-binding domains/proteins and two integral membrane domains/proteins.
- The enzyme, found in bacteria, interacts with an extracytoplasmic substrate binding protein and mediates the import of maltose and maltose oligosaccharides.
- Formerly EC 3.6.3.19.
